Pathway figure: Situation of Kbhb protein in the core metabolic pathways
Paper: Global Profiling of Protein β-hydroxybutyrylome in Porcine Liver. Shuhao Fan, et al. Biology (Basel). 2025 Sep;14(9). PMC12467457, F5
Possible Homo sapiens genes, matched automatically to the figure's text: FASN, CBR4, ACSL1, ACO1, ACLY, ACADS, FH, IDH1, OGDH, ECHS1, HADH, SDHA, SUCLG1, ACAA2, ACAT1, HMGCS2, HMGCL
Possible Mus musculus genes, matched automatically to the figure's text: Fasn, Cbr4, Acsl1, Aco1, Acly, Acads, fh, Idh1, Ogdh, Echs1, Hadh, Sdha, Suclg1, Acaa2, Acat1, Hmgcs2, Hmgcl

Caption: The situation of Kbhb protein in the core metabolic pathways. The figure shows the β-hydroxybutyrylation status of the main catalytic enzymes involved in fatty acid metabolism, β-oxidation, TCA cycle, and ketone body metabolism. The orange-colored proteins indicate that both expression and modification are simultaneously detected
